# T-box(Ile) regulon

Organism: Clostridium nexile DSM 1787
Source: RegPrecise 3
Regulator type: RNA regulatory element
Size: 1 genes in 1 operons
Method: comparative genomics reconstruction; positions are relative to the first gene's start codon

Regulated operons:
Operon ileS
  Element: TGAAAAAACGTTGAC... at -170 (score 80.3)
  ileS (CLONEX_02311): Isoleucyl-tRNA synthetase (EC 6.1.1.5)

Biological process: Amino acid metabolism
Effector: Ile-tRNA
Regulator family: RF00230
Regulog: T-box(Ile) - Clostridiaceae
